MNXR145396: L-amino acid ligase (Ser-Ala)

Reaction: L-alanine + ATP + L-serine = ADP + Ser-Ala + phosphate
Not balanced or not checked.

The same reaction in each source database:
- ModelSEED rxn09935 (L-amino acid ligase (Ser-Ala); LAAL6): ATP + L-Alanine + L-Serine = ADP + Phosphate + H+ + Ser-Ala
